Reaction: O2 + Linoleate <-> 13-HPODE (SABIO-RK)

Glycine max: linoleate 13S-lipoxygenase (EC 1.13.11.12), LOX1.1 (P08170). Source: Computer-aided discovery of anti-inflammatory thiazolidinones with dual cyclooxygenase/lipoxygenase inhibition (PMID 18311898).
  - Linoleate + O2 => 13-HPODE; inhibited by 2-(Thiazole-2-ylamino)-5-(p-hydroxyphenylidene)-4-thiazolidinone
  - O2 + Linoleate => 13-HPODE; inhibited by 2-(Thiazole-2-ylamino)-5-(o-methoxy-p-hydroxyphenylidene)-4-thiazolidinone
  - Linoleate + O2 => 13-HPODE; inhibited by 2-(Thiazole-2-ylamino)-5-(p-methoxyphenylidene)-4-thiazolidinone
  - Linoleate + O2 => 13-HPODE; inhibited by 2-(Thiazole-2-ylamino)-5-(m-nitrophenylidene)-4-thiazolidinone
  - Linoleate + O2 => 13-HPODE; inhibited by 2-(Thiazole-2-ylamino)-5-(p-chlorophenylidene)-4-thiazolidinone
  - O2 + Linoleate => 13-HPODE; inhibited by 2-(Thiazole-2-ylamino)-5-(o-chlorophenylidene)-4-thiazolidinone
Homo sapiens: linoleate 13S-lipoxygenase (EC 1.13.11.12), ALOX15 (P16050). Source: Overexpression, purification and characterization of human recombinant 15-lipoxygenase (PMID 8334154).
  - Linoleate + O2 => 13-HPODE; cofactor Fe2+; rate law Michaelis-Menten; recombinant; 22 °C; concentration(unknown compound) 170 mg/ml, Km(Linoleate) 3e-06 M, concentration(Linoleate) 1e-06 to 0.0001 M, Vmax 0.0001767 mol s^-1 g^-1